PHKA2
Type: protein
Organism: Homo sapiens
Identifier: P46019
Protein name: Phosphorylase b kinase regulatory subunit alpha, liver isoform

Targets:
1. PHKA2 down-regulates the activity of PHKG1 by binding. PMID 10487978
2. PHKA2 down-regulates the activity of PHKG2 by binding. PMID 10487978